MNXR105768: Y+LAT2 Utilized transport

Reaction: L-asparagine (MNXM1107821) [side 1] + Na(+) (MNXM27) [side 1] + L-isoleucine (MNXM728337) [side 2] = L-asparagine (MNXM1107821) [side 2] + Na(+) (MNXM27) [side 2] + L-isoleucine (MNXM728337) [side 1]
Mass and charge balanced. Transport between compartments.
Compounds:
- L-asparagine (MNXM1107821; chebi:58048), C4H8N2O3, charge 0, SMILES NC(=O)C[C@H]([NH3+])C(=O)[O-]
- Na(+) (MNXM27; chebi:29101), Na, charge 1, SMILES [Na+]
- L-isoleucine (MNXM728337; chebi:58045), C6H13NO2, charge 0, SMILES CC[C@H](C)[C@H]([NH3+])C(=O)[O-]

The same reaction in each source database:
- BiGG r1851 (Y+LAT2 Utilized transport): L-Asparagine [cytosol] + Sodium [cytosol] + L-Isoleucine [extracellular] = L-Isoleucine [cytosol] + L-Asparagine [extracellular] + Sodium [extracellular]
- VMH r1851: Sodium [extracellular] + L-asparagine [extracellular] + L-isoleucine [cytosol] => Sodium [cytosol] + L-asparagine [cytosol] + L-isoleucine [extracellular]
